Organism: Homo sapiens

Steps in order:

Step 1: GPX4-2 reduces 17(R)-Hp-DHA to 17(R)-HDHA
Reaction: 2 GSH + 17(R)-Hp-DHA => 17(R)-HDHA + GSSG + H2O
Compartment: cytosol
Catalyst: GPX4-2, phospholipid-hydroperoxide glutathione peroxidase activity (EC 1.11.1.12)
Cytosolic phospholipid hydroperoxide glutathione peroxidase (GPX4 isoform 2, GPX4-2) (Yagi et al. 1996) is a likely candidate for the reduction of organic hydroperoxides such as 17(R)-hydroperoxy-docosahexaenoic acid (17(R)-Hp-DHA) to 17(R)-hydroxydocosahexaenoic acid (17(R)-HDHA) (Han et al. 2013) using glutathione (GSH) as an electron donor (Brigelius-Flohe & Maiorino 2013). 17(R)-HDHA can then be transformed into 17(R)-D-resolvins and a 17-oxo electrophilic product 17-oxo-DHA (Groeger et al. 2010).
Where:
  GSH = glutathionate(1-)
  17(R)-Hp-DHA = (4Z,7Z,10Z,13Z,15E,17R,19Z)-17-hydroperoxydocosahexaenoic acid
  17(R)-HDHA = 17(R)-HDoHE(1-)
  GSSG = glutathione disulfide(2-)
Evidence (PubMed): 24170573, 23201771, 8605014, 20436486
Follows, from another pathway: Ac-PTGS2 dimer oxidises DHA to 17(R)-Hp-DHA
Followed by: step 6, step 2

Step 2: ALOX5 oxidises 17(R)-HDHA to 7(S)-Hp-17(R)-HDHA
Reaction: 17(R)-HDHA + O2 => 7(S)-Hp-17(R)-HDHA
Compartment: cytosol
Catalyst: ALOX5(1-674), oxidoreductase activity, acting on single donors with incorporation of molecular oxygen (EC 1.13)
Lipoxygenase 5 (ALOX5) can oxidise 17(R)-hydroxydocosahexaenoic acid (17(R)-HDHA) into two hydroperoxy intermediates in human polymorphonuclear leukocytes (PMNs) (Serhan et al. 2002). The formation of 7(S)-hydroperoxy-17(R)-hydroxydocosahexaenoic acid (7(S)-Hp-17(R)-HDHA) is decribed here.
Where:
  7(S)-Hp-17(R)-HDHA = 7(S)-hydroperoxy-17(R)-hydroxydocosahexaenoic acid
Evidence (PubMed): 12391014
Followed by: step 3, step 5

Step 3: ALOX5 dehydrogenates 7(S)-Hp-17R-HDHA to 7S(8)-epoxy-17R-HDHA
Reaction: 7(S)-Hp-17(R)-HDHA + NADP+ => NADPH + 7S(8)-epoxy-17(R)-HDHA
Compartment: cytosol
Catalyst: ALOX5(1-674), oxidoreductase activity, acting on single donors with incorporation of molecular oxygen (EC 1.13)
5-lipoxygenase (ALOX5) possesses dual lipoxygenase activity (Shimizu et al. 1984). In polymorphonuclear (PMN) cells, ALOX5 can epoxygenate (via dehydration) 7(S)-hydroperoxy-17(R)-hydroxydocosahexaenoic acid (7(S)-Hp-17(R)-HDHA) to form 7S(8)-epoxy-17(R)-hydroxydocosahexaenoic acid (7S(8)-epoxy-17(R)-HDHA (Serhan et al. 2002).
Where:
  7S(8)-epoxy-17(R)-HDHA = 7S,8S-epoxy-17R-hydroxydocosahexaenoic acid
Evidence (PubMed): 12391014, 6322165
Followed by: step 4

Step 4: LTA4H:Zn2+ hydrolyses 7S(8)-epoxy-17(R)-HDHA to AT-RvD1 or AT-RvD2
Reaction: 7S(8)-epoxy-17(R)-HDHA + H2O => AT-RvD1, AT-RvD2
Compartment: cytosol
Catalyst: LTA4H:Zn2+, epoxide hydrolase activity (EC 3.3.2.10)
Leukotriene A4 hydrolase (LTA4H) is a monomeric, soluble enzyme that uses a Zn2+ cofactor to catalyse the hydrolysis of the allylic epoxide leukotriene A4 (LTA4) (McGee & Fitzpatrick 1985). LTA4H can also catalyse the hydrolysis of 7S(8)-epoxy-17(R)-hydroxydocosahexaenoic acid (7S(8)-epoxy-17(R)-HDHA) to the trihydroxydocosahexaenoic acids 7(S), 8(R), 17(R)-triHDHA and 7(S), 16(R), 17(R)-triHDHA (AT-RvD1 and AT-RvD2 respectively) (Sun et al. 2007, Spite et al. 2009, Serhan et al. 2002). The D-resolvins are anti-inflammatory, pro-resolving, and non-phlogistic (that is, they mediate the clearance of leukocytes without eliciting an inflammatory response) (Serhan et al. 2008).
Where:
  AT-RvD1, AT-RvD2 = any of AT-RvD1, AT-RvD2
  AT-RvD1 = aspirin-triggered resolvin D1
  AT-RvD2 = aspirin-triggered resolvin D2
  LTA4H:Zn2+ = complex of LTA4H, Zn2+
Evidence (PubMed): 18437155, 12391014, 19865173, 17244615, 2995393
Followed by: step 10

Step 5: Hydroperoxy reductase reduces 7(S)-Hp-17(R)-HDHA to AT-RvD5
Reaction: 7(S)-Hp-17(R)-HDHA + XH2 => oxidised acceptor + AT-RvD5
Compartment: cytosol
Catalyst: Hydroperoxy reductase, oxidoreductase activity (EC 1)
An unknown reductase mediates the reduction of 7(S)-hydroperoxy-17(R)-hydroxydocosahexaenoic acid (7(S)-Hp-17(R)-HDHA) to AT-RvD5 (Serhan et al. 2002), the structure of which has been chemically synthesised as 7(S),17(R)-dihydroxydocosahexaenoic acid (Ogawa et al. 2017). In mice with E.coli infection, several specialized pro-resolving mediators (SPMs) including RvD5, together with antibiotics, accelerated resolution and heightened host antimicrobial responses (Chiang et al. 2012).
Where:
  AT-RvD5 = aspirin-triggered resolvin D5
Evidence (PubMed): 28098462, 22538616, 12391014
Followed by: step 10

Step 6: ALOX5 oxidises 17(R)-HDHA to 4(S)-Hp-17(R)-HDHA
Reaction: 17(R)-HDHA + O2 => 4(S)-Hp-17(R)-HDHA
Compartment: cytosol
Catalyst: ALOX5(1-674), oxidoreductase activity, acting on single donors with incorporation of molecular oxygen (EC 1.13)
Lipoxygenase 5 (ALOX5) can oxidise 17(R)-hydroxydocosahexaenoic acid (17(R)-HDHA) into two hydroperoxy intermediates in human polymorphonuclear leukocytes (PMNs) (Serhan et al. 2002). The formation of 4(S)-hydroperoxy-17(R)-hydroxydocosahexaenoic acid (4(S)-Hp-17(R)-HDHA) is decribed here.
Where:
  4(S)-Hp-17(R)-HDHA = 4(S)-hydroperoxy-17(R)-hydroxydocosahexaenoic acid
Evidence (PubMed): 12391014
Followed by: step 9, step 7

Step 7: ALOX5 dehydrogenates 4(S)-Hp-17(R)-HDHA to 4S(5)-epoxy-17(R)-HDHA
Reaction: 4(S)-Hp-17(R)-HDHA + NADP+ => NADPH + 4S(5)-epoxy-17(R)-HDHA
Compartment: cytosol
Catalyst: ALOX5(1-674), oxidoreductase activity, acting on single donors with incorporation of molecular oxygen (EC 1.13)
5-lipoxygenase (ALOX5) possesses dual lipoxygenase activity (Shimizu et al. 1984). In polymorphonuclear (PMN) cells, ALOX5 can epoxygenate (via dehydration) 4(S)-hydroperoxy-17(R)-hydroxydocosahexaenoic acid (4(S)-Hp-17(R)-HDHA) to form 4S(5)-epoxy-17(R)-hydroxydocosahexaenoic acid (4S(5)-epoxy-17(R)-HDHA (Serhan et al. 2002).
Where:
  4S(5)-epoxy-17(R)-HDHA = 4S(5)-epoxy-17R-hydroxydocosahexaenoic acid
Evidence (PubMed): 12391014, 6322165
Followed by: step 8

Step 8: LTA4H:Zn2+ hydrolyses 4S(5)-epoxy-17(R)-HDHA to AT-RvD3 or AT-RvD4
Reaction: H2O + 4S(5)-epoxy-17(R)-HDHA => AT-RvD3, AT-RvD4
Compartment: cytosol
Catalyst: LTA4H:Zn2+, epoxide hydrolase activity (EC 3.3.2.10)
Leukotriene A4 hydrolase (LTA4H) is a monomeric, soluble enzyme that uses a Zn2+ cofactor to catalyse the hydrolysis of the allylic epoxide leukotriene A4 (LTA4) (McGee & Fitzpatrick 1985). LTA4H can also catalyse the hydrolysis of 4S(5)-epoxy-17(R)-hydroxydocosahexaenoic acid (4S(5)-epoxy-17(R)-HDHA) to the trihydroxydocosahexaenoic acids 4(S), 11(R), 17(R)-triHDHA and 4(S), 5(R), 17(R)-triHDHA (AT-RvD3 and AT-RvD4 respectively) (Dalli et al. 2013, Serhan et al. 2002, Winkler et al. 2013, 2016). The D-resolvins are anti-inflammatory, pro-resolving, and non-phlogistic (that is, they mediate the clearance of leukocytes without eliciting an inflammatory response) (Serhan et al. 2008).
Where:
  AT-RvD3, AT-RvD4 = any of AT-RvD3, AT-RvD4
  AT-RvD3 = aspirin-triggered resolvin D3
  AT-RvD4 = aspirin-triggered resolvin D4
Evidence (PubMed): 26743932, 28980694, 18437155, 12391014, 23438748, 2995393
Followed by: step 10

Step 9: Hydroperoxy reductase reduces 4(S)-Hp-17(R)-HDHA to AT-RvD6
Reaction: 4(S)-Hp-17(R)-HDHA + XH2 => oxidised acceptor + AT-RvD6
Compartment: cytosol
Catalyst: Hydroperoxy reductase, oxidoreductase activity (EC 1)
An unknown reductase mediates the reduction of 4(S)-hydroperoxy-17(R)-hydroxydocosahexaenoic acid (4(S)-Hp-17(R)-HDHA) to 4(S),17(R)-dihydroxydocosahexaenoic acid (AT-RvD6) (Serhan et al. 2002).
Where:
  AT-RvD6 = aspirin-triggered resolvin D6
Evidence (PubMed): 12391014
Followed by: step 10

Step 10: AT-RvD1-6 translocate from cytosol to extracellular region
Reaction: AT-RvD1-6 [cytosol] => AT-RvD1-6 [extracellular region]
To produce their pro-resolving effects, 17(R)-RvD1-6 are released into the exudate of local inflammation sites (Serhan et al. 2000). The mechanism of translocation is unknown.
Where:
  AT-RvD1-6 = any of AT-RvD1, AT-RvD2, AT-RvD3, AT-RvD4, AT-RvD5, AT-RvD6
Evidence (PubMed): 11034610

Genes (3): ALOX5, GPX4, LTA4H

These steps make up the pathway: Biosynthesis of aspirin-triggered D-series resolvins
Reactome R-HSA-9020265; GO: long-chain fatty acid biosynthetic process (GO:0042759)

Part of: Biosynthesis of DHA-derived SPMs

The D-series resolvins (RvD1-6) are biosynthesised from the precursor ω-3 fatty acid docosahexaenoic acid (DHA), either via the lipoxygenase pathway (17(S)-RvDs) or via aspirin-triggered cylcooxygenase catalysis (described here) forming the epimeric 17(R)-RvD1-6 resolvins (Serhan et al. 2014, Bannenberg & Serhan 2010).
Evidence (PubMed): 20708099, 25359497